The potential role of WWOX in anticancer drug-induced cancer cell apoptosis
Regulation of cell signaling and apoptosis by tumor suppressor WWOX. Jui-Yen Lo, et al. Exp Biol Med (Maywood). 2015 Mar;240(3):383-391. PMC4935227, F3

The potential role of WWOX in anticancer drug-induced cancer cell apoptosis. Right (red area): In susceptible cells, anticancer drugs upregulate WWOX expression and suppress autophagy, thereby sensitizing cancer cells to apoptosis. mTOR signaling is generally considered to promote cell growth. mTOR activity is transiently upregulated in anticancer drug-treated SCC cells. Whether the failure to sustain mTOR activation renders cells vulnerable to death remains to be determined. WWOX also interacts with ΔNp63α and AP2γ and sequesters them in the cytoplasm for increasing apoptosis. Left (green area): Basal autophagy is active in chemoresistant cancer cells, as evidenced by the presence of numerous autophagosomes in the cytoplasm. Following anticancer drug treatment, the expression levels of Beclin-1 and Atg12-Atg5 are upregulated and autophagy remains robust in these cells. The drug-resistant cells may utilize the autophagic pathway as a survival mechanism to evade the perturbations of cellular biosynthetic processes by antimetabolites and sustain cell viability upon metabolic stress. Failure to induce WWOX expression in cancer cells may lead to chemoresistance

Possible Homo sapiens genes, matched automatically to the figure's text: MTOR, ATG5, WWOX
